MNXR192692: uracil,FMNH2:oxygen oxidoreductase (uracil hydroxylating, ring-opening)

Reaction: NADH + FMNH2 + uracil + 2 H(+) + O2 = FMN + (Z)-3-ureidoacrylate + NAD(+) + H2O
Mass and charge balanced.
Compounds:
- NADH (MNXM10; chebi:57945), C21H27N7O14P2, charge -2, SMILES NC(=O)C1=CN([C@@H]2O[C@H](COP(=O)([O-])OP(=O)([O-])OC[C@H]3O[C@@H](N4C=NC5=C4N=CN=C5N)[C@H](O)[C@@H]3O)[C@@H](O)[C@H]2O)C=CC1
- FMNH2 (MNXM1107623; chebi:57618), C17H21N4O9P, charge -2, SMILES CC1=C(C)C=C2C(=C1)NC1=C(NC(=O)NC1=O)N2C[C@H](O)[C@H](O)[C@H](O)COP(=O)([O-])[O-]
- uracil (MNXM1368456; chebi:17568), C4H4N2O2, charge 0, SMILES O=C1C=CNC(=O)N1
- H(+) (MNXM1; mnx:PROTON), H, charge 1, SMILES [H+]
- O2 (MNXM735438; chebi:15379), O2, charge 0, SMILES O=O
- FMN (MNXM1364147; chebi:17621), C17H21N4O9P, charge 0, SMILES CC1=C(C)C=C2C(=C1)N=C1C(=O)NC(=O)N=C1N2C[C@H](O)[C@H](O)[C@H](O)COP(=O)(O)O
- (Z)-3-ureidoacrylate (MNXM4213; chebi:59891), C4H5N2O3, charge -1, SMILES NC(=O)N/C=C\C(=O)[O-]
- NAD(+) (MNXM8; chebi:57540), C21H26N7O14P2, charge -1, SMILES NC(=O)C1=CC=C[N+]([C@@H]2O[C@H](COP(=O)([O-])OP(=O)([O-])OC[C@H]3O[C@@H](N4C=NC5=C4N=CN=C5N)[C@H](O)[C@@H]3O)[C@@H](O)[C@H]2O)=C1
- H2O (WATER; mnx:WATER), H2O, charge 0, SMILES [H]O[H]
EC numbers: 1.14.99.46 (pyrimidine monooxygenase)

The same reaction in each source database:
- KEGG R12544 (uracil,FMNH2:oxygen oxidoreductase (uracil hydroxylating, ring-opening)): Uracil + Reduced FMN + Oxygen + NADH <=> Ureidoacrylate + H2O + FMN + NAD+ + H+
